A KEGG ortholog group

## Reactions catalysed
AminoDHQ <=> 5-Amino-5-deoxy-3-dehydroshikimate + H2O (R06593)

## Pathways
Biosynthesis of ansamycins (map01051)
Biosynthesis of secondary metabolites (map01110)

This ortholog is 5-deoxy-5-amino-3-dehydroquinate dehydratase.
KEGG ortholog K16021
Symbol: rifJ, asm23

## References
Yu TW et al. Mutational analysis and reconstituted expression of the biosynthetic genes involved in the formation of 3-amino-5-hydroxybenzoic acid, the starter unit of rifamycin biosynthesis in amycolatopsis Mediterranei S699. J Biol Chem 276:12546-55 (2001) doi:10.1074/jbc.M009667200
